# Branched-chain-amino-acid aminotransferase (gene BCAT2, UniProt Q0V8J6, BMDBP00228, locus 18q24)

Organism: Bos taurus
Type: enzyme
General function: Amino acid transport and metabolism

## Associated metabolites
L-Glutamic acid; L-Isoleucine; Oxoglutaric acid; L-Leucine; L-Valine; Pyridoxal 5'-phosphate